MNXR176463: xanthine oxidase (superoxide-forming)

Reaction: 2 superoxide (MNXM1107906) + Alcohols (MNXM491162) = RH (MNXM681118) + 2 O2 (MNXM735438) + H2O (WATER)
Not balanced or not checked.
Compounds:
- superoxide (MNXM1107906; chebi:18421), O2, charge -1, SMILES [O][O-]
- Alcohols (MNXM491162; seedM:cpd22318), HO*, charge 0, SMILES [*]O[H]
- RH (MNXM681118; seedM:cpd28035), *, charge 0, SMILES [*]
- O2 (MNXM735438; chebi:15379), O2, charge 0, SMILES O=O
- H2O (WATER; mnx:WATER), H2O, charge 0, SMILES [H]O[H]
EC numbers: 1.17.3.2 (xanthine oxidase)

The same reaction in each source database:
- ModelSEED rxn23046 (xanthine oxidase (superoxide-forming); RXN-12615.c): H2O + 2 O2 + RH = 2 H+ + 2 O2- + Alcohols
